Pathway: LPS core biosynthesis
Organism: Rickettsia prowazekii (strain Madrid E)

Class: Bacterial outer membrane biogenesis

Member: 3-deoxy-D-manno-octulosonic acid transferase, gene waaA (RP089), UniProt Q9ZE58, EC 2.4.99.12
  lipid IVA (E. coli) + CMP-3-deoxy-beta-D-manno-octulosonate = alpha-Kdo-(2->6)-lipid IVA (E. coli) + CMP + H(+) [RHEA:28066]
  Location: Cell inner membrane; Single-pass membrane protein; Cytoplasmic side
